Cardiolipin biosynthesis in Phaeodactylum tricornutum CCAP 1055/1
Subsystem of iLB1027_lipid, a genome-scale metabolic model of Phaeodactylum tricornutum CCAP 1055/1. It holds 8 reactions and 9 genes.

1. Glycerol-3-phosphate: acyl-CoA acyltransferase (16:0) (G3PAT160_m), EC 2.3.1.15
   Glycerol 3-phosphate + Palmitoyl-CoA (n-C16:0CoA) -> 1-hexadecanoyl-sn-glycerol 3-phosphate + Coenzyme A  (mitochondria)

2. 1-hexadecanoyl-sn-glycerol-3-phosphate O-acyltransferase (16:0) (AGPATCOA_PALM_PALM_m)
   1-hexadecanoyl-sn-glycerol 3-phosphate + Palmitoyl-CoA (n-C16:0CoA) -> Coenzyme A + 1,2-dihexadecanoyl-sn-glycerol 3-phosphate  (mitochondria)
   Genes: LPT1 [PHATRDRAFT_43099]

3. CDP-diacylglycerol synthase (16:0/16:0) (CDPDAGS_PALM_PALM_m)
   CTP + H+ + 1,2-dihexadecanoyl-sn-glycerol 3-phosphate -> CDP-1,2-diacyl-sn-glycerol(16:0/16:0) + Diphosphate  (mitochondria)
   Genes: Phatr_7678

4. Phosphatidylglycerol phosphate synthetase (16:0/16:0) mitochondria (PGPS_PALM_PALM_m)
   CDP-1,2-diacyl-sn-glycerol(16:0/16:0) + Glycerol 3-phosphate -> CMP + H+ + Phosphatidylglycerophosphate (dihexadecanoyl, n-C16:0)  (mitochondria)
   Genes: PHATRDRAFT_47576

5. Phosphatidylglycerol phosphate phosphatase (16:0/16:0) mitochondria (PGPP_PALM_PALM_m)
   H2O + Phosphatidylglycerophosphate (dihexadecanoyl, n-C16:0) -> Phosphatidylglycerol (dihexadecanoyl, n-C16:0) + Phosphate  (mitochondria)
   Genes: PHATRDRAFT_6288

6. Cardiolipin synthase (CLS_m)
   CDP-1,2-diacyl-sn-glycerol(16:0/16:0) + Phosphatidylglycerol (dihexadecanoyl, n-C16:0) -> Cardiolipin (tetrahexadecanoyl, n-C16:0) + CMP + H+  (mitochondria)
   Genes: AEZ63317

7. Cardiolipin maturation (CLM_m)
   Cardiolipin (tetrahexadecanoyl, n-C16:0) + 4 H2O + 4 Linoleic coenzyme A -> Cardiolipin (18:2/18:2/18:2/18:2) + 4 Coenzyme A + 4 H+ + 4 Hexadecanoate (n-C16:0)  (mitochondria)
   Genes: PHATRDRAFT_15323 and PHATRDRAFT_45551 and PHATRDRAFT_35240

8. Phosphatidylglycerol phosphate synthetase (16:0/16:0) mitochondria (PGPS_PALM_PALM_h)
   CDP-1,2-diacyl-sn-glycerol(16:0/16:0) + Glycerol 3-phosphate -> CMP + H+ + Phosphatidylglycerophosphate (dihexadecanoyl, n-C16:0)  (chloroplast)
   Genes: PHATRDRAFT_8663